UDP-N-acetyl-D-glucosamine biosynthesis II

12 reactions in ModelSEED biochemistry, ordered through shared intermediates.

1. ATP:D-glucose 6-phosphotransferase (rxn00216): ATP + D-Glucose <=> ADP + H+ + D-glucose-6-phosphate. EC 2.7.1.1, 2.7.1.2; dG'0 -3.3 +/- 0.3 kcal/mol (openTECR)
2. Glucose 6 Phosphate Isomerase (rxn33838): D-glucose-6-phosphate <=> beta-D-Fructose 6-phosphate. EC 5.3.1.9; dG'0 0.7 +/- 0.3 kcal/mol (openTECR)
3. L-glutamine:D-fructose-6-phosphate isomerase (deaminating) (rxn15064): L-Glutamine + beta-D-Fructose 6-phosphate <=> L-Glutamate + D-Glucosamine phosphate. EC 2.6.1.16; dG'0 -6.0 +/- 0.7 kcal/mol (eQuilibrator)
4. acetyl-CoA:D-glucosamine-6-phosphate N-acetyltransferase (rxn01483): Acetyl-CoA + D-Glucosamine phosphate <=> CoA + H+ + N-Acetyl-D-glucosamine 6-phosphate. EC 2.3.1.4
5. N-Acetyl-D-glucosamine 1-phosphate 1,6-phosphomutase (rxn01505): N-Acetyl-D-glucosamine 6-phosphate <=> N-Acetyl-D-glucosamine1-phosphate. EC 5.4.2.3; dG'0 1.1 +/- 0.0 kcal/mol (openTECR)
6. UTP:N-acetyl-alpha-D-glucosamine-1-phosphate uridylyltransferase (rxn00293): UTP + H+ + N-Acetyl-D-glucosamine1-phosphate <=> PPi + UDP-N-acetylglucosamine. EC 2.7.7.23; dG'0 0.4 +/- 0.0 kcal/mol (openTECR)
7. N-acetylglucosamine-1-phosphate uridyltransferase (rxn28025): UTP + H+ + N-Acetyl-alpha-D-glucosamine 1-phosphate <=> PPi + UDP-N-acetylglucosamine. EC 2.7.7.23; dG'0 0.4 +/- 0.0 kcal/mol (openTECR)
8. ATP:beta-D-glucose 6-phosphotransferase (rxn01169): ATP + beta-D-Glucose <=> ADP + H+ + beta-D-Glucose 6-phosphate. EC 2.7.1.1, 2.7.1.2; dG'0 -3.3 +/- 0.3 kcal/mol (openTECR)
9. beta-D-Glucose 6-phosphate ketol-isomerase (rxn02380): beta-D-Glucose 6-phosphate <=> D-fructose-6-phosphate. EC 5.3.1.9; dG'0 0.7 +/- 0.3 kcal/mol (openTECR)
10. unnamed reaction (rxn46643): CoA + H+ => Acetyl-CoA + D-Glucosamine phosphate. EC 2.3.1.4; dG'0 -274.9 +/- 1.9 kcal/mol (dGPredictor)
11. glucose-6-phosphate isomerase (rxn20522): beta-D-Glucose 6-phosphate <=> beta-D-Fructose 6-phosphate. EC 5.3.1.9; dG'0 0.7 +/- 0.3 kcal/mol (openTECR)
12. N-Acetyl-D-glucosamine 1-phosphate 1,6-phosphomutase (rxn33502): N-Acetyl-D-glucosamine 6-phosphate <=> N-Acetyl-alpha-D-glucosamine 1-phosphate. EC 5.4.2.3; dG'0 1.1 +/- 0.0 kcal/mol (openTECR)

Classes: UDP-N-acetyl-D-glucosamine Biosynthesis; UDP-N-acetyl-D-galactosamine Biosynthesis; UDP-sugar Biosynthesis; Polysaccharide Biosynthesis; Sugar Nucleotide Biosynthesis; Glycan Biosynthesis; Sugar Biosynthesis; Glycan Pathways; Carbohydrate Biosynthesis

Contained in: chitin biosynthesis

Contains: D-sorbitol biosynthesis I